Organism: Thermoanaerobacter pseudethanolicus (strain ATCC 33223 / 39E) (Clostridium thermohydrosulfuricum)

Sub-pathway: L-tryptophan from chorismate
Step 2 of 5: Anthranilate phosphoribosyltransferase, gene trpD (Teth39_0890), UniProt B0K8T3, EC 2.4.2.18
  N-(5-phospho-beta-D-ribosyl)anthranilate + diphosphate = 5-phospho-alpha-D-ribose 1-diphosphate + anthranilate [RHEA:11768]
  Cofactors: Mg(2+)
  Evidence for the pathway: by sequence model
Step 3 of 5: N-(5'-phosphoribosyl)anthranilate isomerase, gene trpF (Teth39_0892), UniProt B0K8T5, EC 5.3.1.24
  N-(5-phospho-beta-D-ribosyl)anthranilate = 1-(2-carboxyphenylamino)-1-deoxy-D-ribulose 5-phosphate [RHEA:21540]
  Evidence for the pathway: by sequence model
Step 4 of 5: Indole-3-glycerol phosphate synthase, gene trpC (Teth39_0891), UniProt B0K8T4, EC 4.1.1.48
  1-(2-carboxyphenylamino)-1-deoxy-D-ribulose 5-phosphate + H(+) = (1S,2R)-1-C-(indol-3-yl)glycerol 3-phosphate + CO2 + H2O [RHEA:23476]
  Evidence for the pathway: by sequence model
Step 5 of 5: Tryptophan synthase alpha chain, gene trpA (Teth39_0894), UniProt B0K8T7, EC 4.2.1.20
  (1S,2R)-1-C-(indol-3-yl)glycerol 3-phosphate + L-serine = D-glyceraldehyde 3-phosphate + L-tryptophan + H2O [RHEA:10532]
  Function: The alpha subunit is responsible for the aldol cleavage of indoleglycerol phosphate to indole and glyceraldehyde 3-phosphate.
  Evidence for the pathway: by sequence model
Step 5 of 5: Tryptophan synthase beta chain, gene trpB (Teth39_0893), UniProt B0K8T6, EC 4.2.1.20
  (1S,2R)-1-C-(indol-3-yl)glycerol 3-phosphate + L-serine = D-glyceraldehyde 3-phosphate + L-tryptophan + H2O [RHEA:10532]
  Cofactors: pyridoxal 5'-phosphate
  Function: The beta subunit is responsible for the synthesis of L-tryptophan from indole and L-serine.
  Evidence for the pathway: by sequence model

Pathway: L-tryptophan biosynthesis (amino-acid biosynthesis) in Thermoanaerobacter pseudethanolicus (strain ATCC 33223 / 39E) (Clostridium thermohydrosulfuricum).
